Il21: innate immunity interactions
Curated in InnateDB. Organism: Mus musculus.

Batf physically associates with Il21 promoter (physical association; Il21 DNA). chromatin immunoprecipitation array, T cell, spleen, PMID 22983707
Irf4 physically associates with Il21 promoter (physical association; Il21 DNA). chromatin immunoprecipitation array, T cell, spleen, PMID 22983707